One subsystem of Curated model of A. baumannii AYE (BioModels MODEL2406250007), a genome-scale metabolic model of Acinetobacter baumannii AYE: 2 reactions and 6 genes.

1. L methionine reversible transport via proton symport
   H+ [extracellular space] + L-Methionine [extracellular space] → H+ [cytosol] + L-Methionine [cytosol]

2. L-methionine transport via ABC system
   ATP [cytosol] + H2O [cytosol] + L-Methionine [extracellular space] → ADP [cytosol] + H+ [cytosol] + L-Methionine [cytosol] + Phosphate [cytosol]
   Genes: (ABAYE_RS07245 or ABAYE_RS11015 or ABAYE_RS11010 or ABAYE_RS13205) and (ABAYE_RS11025 or ABAYE_RS07235)

Genes: ABAYE_RS07245, ABAYE_RS11015, ABAYE_RS11010, ABAYE_RS13205, ABAYE_RS11025, ABAYE_RS07235

Subsystem: MET transport